MNXR154063: 5-methyl-3-hydroxy-hexanoyl-ACP hydro-lyase

Reaction: 5-methyl-3-hydroxy-hexanoyl-ACP (MNXM1091984) = 5-methyl-trans-hex-2-enoyl-ACP (MNXM1091986) + H2O (WATER)
Not balanced or not checked.
Compounds:
- 5-methyl-3-hydroxy-hexanoyl-ACP (MNXM1091984; biggM:5m3hACP)
- 5-methyl-trans-hex-2-enoyl-ACP (MNXM1091986; biggM:5mhACP)
- H2O (WATER; mnx:WATER), H2O, charge 0, SMILES [H]O[H]

The same reaction in each source database:
- BiGG 5M3HHAL (5-methyl-3-hydroxy-hexanoyl-ACP hydro-lyase): H2O H2O + 5-methyl-trans-hex-2-enoyl-ACP = 5-methyl-3-hydroxy-hexanoyl-ACP
